# csiE

Organism: Escherichia coli K-12 MG1655
Source: RegulonDB 14.5
Location: 2665435-2666715, forward strand
Promoter sequences: the transcription start is the capital letter

Genes in order:
1. csiE (b2535): stationary phase-inducible protein CsiE

Transcription units:
- csiE, from promoter csiEp (sigma70), start -34 from csiE, sequence cttgccaacatttctgatgattagcattcccttcgccatttccttgagcaaactttagctAttcttatcaattatgcttat; activated by H-NS, CRP-cyclic-AMP. Unrated evidence, PMID 8596457.
- csiE, from promoter csiEp2 (sigma38), start -34 from csiE, sequence cttgccaacatttctgatgattagcattcccttcgccatttccttgagcaaactttagctAttcttatcaattatgcttat; activated by CRP-cyclic-AMP, H-NS. Unrated evidence, PMID 8596457.
